Pyridoxine 5'-phosphate biosynthesis in Pseudomonas entomophila (strain DSM 28517 / CCUG 61470 / CECT 7985 / L48)

Class: Cofactor biosynthesis

Sub-pathway: pyridoxine 5'-phosphate from D-erythrose 4-phosphate
Step 2 of 5: Erythronate-4-phosphate dehydrogenase, gene pdxB (PSEEN3753), UniProt Q1I7B3, EC 1.1.1.290
  4-phospho-D-erythronate + NAD(+) = (R)-3-hydroxy-2-oxo-4-phosphooxybutanoate + NADH + H(+) [RHEA:18829]
  Location: Cytoplasm
  Evidence for the pathway: by sequence model
Step 3 of 5: Phosphoserine aminotransferase, gene serC (PSEEN1488), UniProt Q1IDA2, EC 2.6.1.52
  O-phospho-L-serine + 2-oxoglutarate = 3-phosphooxypyruvate + L-glutamate [RHEA:14329]
  4-(phosphooxy)-L-threonine + 2-oxoglutarate = (R)-3-hydroxy-2-oxo-4-phosphooxybutanoate + L-glutamate [RHEA:16573]
  Cofactors: pyridoxal 5'-phosphate
  Location: Cytoplasm
  Function: Catalyzes the reversible conversion of 3-phosphohydroxypyruvate to phosphoserine and of 3-hydroxy-2-oxo-4-phosphonooxybutanoate to phosphohydroxythreonine.
  Evidence for the pathway: by sequence model
Step 5 of 5: Pyridoxine 5'-phosphate synthase, gene pdxJ (PSEEN4287), UniProt Q1I5W1, EC 2.6.99.2
  3-amino-2-oxopropyl phosphate + 1-deoxy-D-xylulose 5-phosphate = pyridoxine 5'-phosphate + phosphate + 2 H2O + H(+) [RHEA:15265]
  Location: Cytoplasm
  Evidence for the pathway: by sequence model
